Cancer-derived extracellular succinate: a driver of cancer metastasis
Cancer-derived extracellular succinate: a driver of cancer metastasis. Cheng-Chin Kuo, et al. J Biomed Sci. 2022;29:93. PMC9641777, F4

Schematic illustration of the signaling pathway via which succinate phosphorylate Drp-1 and induces mitochondrial fission. ROS generated drive cancer cell migration
